Organism: Homo sapiens

Regulation collected from pathway and interaction resources:
1. MYCN (N-myc proto-oncogene protein) induces transcription of [this gene product] [HTRI, HTRIdb, DoRothEA confidence D; PMID 16093321]

Intercellular roles and location: intracellular, receptor, transmembrane

Target: SLC25A19
Identifier: Q9HC21
Protein name: Mitochondrial thiamine pyrophosphate carrier